Curated chemical-gene interactions, Comparative Toxicogenomics Database
Organism: Cricetulus griseus

The compound results in increased cleavage of protein:
- BID, CASP8, PARP1 (PMID 17320762)
- CASP3, CASP7, CASP9 (PMID 15843039)
- DFFA (PMID 17196791)

The compound results in increased phosphorylation of protein:
- AKT1, JUN, MAPK1, MAPK14, MAPK3, TP53 (PMID 17196791)

The compound results in increased activity of protein:
- CASP7, CASP9 (PMID 15843039)
- CASP8 (PMID 17196791)

The compound affects the localization of protein:
- BID, FADD (PMID 17320762)

The compound results in increased expression of protein:
- FASLG (PMID 17320762)
- MAP3K5 (PMID 17196791)

The compound results in decreased activity of protein:
- CASP3 (PMID 15843039)

Interactions in context:
- AKR1B1 protein results in decreased susceptibility to the compound (PMID 14676331)
- alrestatin inhibits the reaction [AKR1B1 protein results in decreased susceptibility to the compound] (PMID 14676331)
- alrestatin inhibits the reaction [[Ethoxyquin results in increased activity of AKR1B1 protein] which results in decreased susceptibility to the compound] (PMID 14676331)
- Glutathione promotes the reaction [AKR1B1 protein results in decreased susceptibility to the compound] (PMID 14676331)
- 2-(2-amino-3-methoxyphenyl)-4H-1-benzopyran-4-one inhibits the reaction [the compound results in increased activity of CASP7 protein] (PMID 17196791)
- 2-(4-morpholinyl)-8-phenyl-4H-1-benzopyran-4-one inhibits the reaction [the compound results in increased activity of CASP7 protein] (PMID 17196791)
- pyrazolanthrone inhibits the reaction [the compound results in increased activity of CASP7 protein] (PMID 17196791)
- SB 203580 inhibits the reaction [the compound results in increased activity of CASP7 protein] (PMID 17196791)
- U 0126 inhibits the reaction [the compound results in increased activity of CASP7 protein] (PMID 17196791)
- Wortmannin inhibits the reaction [the compound results in increased activity of CASP7 protein] (PMID 17196791)
- 2-(2-amino-3-methoxyphenyl)-4H-1-benzopyran-4-one inhibits the reaction [the compound results in increased activity of CASP9 protein] (PMID 17196791)
- 2-(4-morpholinyl)-8-phenyl-4H-1-benzopyran-4-one inhibits the reaction [the compound results in increased activity of CASP9 protein] (PMID 17196791)
- benzyloxycarbonyl-isoleucyl-glutamyl-threonyl-aspartic acid fluoromethyl ketone inhibits the reaction [the compound results in increased activity of CASP9 protein] (PMID 17320762)
- FASLG protein affects the reaction [the compound results in increased activity of CASP9 protein] (PMID 17320762)
- SB 203580 inhibits the reaction [the compound results in increased activity of CASP9 protein] (PMID 17196791)
- U 0126 inhibits the reaction [the compound results in increased activity of CASP9 protein] (PMID 17196791)
- Wortmannin inhibits the reaction [the compound results in increased activity of CASP9 protein] (PMID 17196791)
- 2-(2-amino-3-methoxyphenyl)-4H-1-benzopyran-4-one inhibits the reaction [the compound results in increased cleavage of DFFA protein] (PMID 17196791)
- 2-(4-morpholinyl)-8-phenyl-4H-1-benzopyran-4-one inhibits the reaction [the compound results in increased cleavage of DFFA protein] (PMID 17196791)
- pyrazolanthrone inhibits the reaction [the compound results in increased cleavage of DFFA protein] (PMID 17196791)
- SB 203580 inhibits the reaction [the compound results in increased cleavage of DFFA protein] (PMID 17196791)
- U 0126 inhibits the reaction [the compound results in increased cleavage of DFFA protein] (PMID 17196791)
- Wortmannin inhibits the reaction [the compound results in increased cleavage of DFFA protein] (PMID 17196791)
- benzyloxycarbonyl-isoleucyl-glutamyl-threonyl-aspartic acid fluoromethyl ketone inhibits the reaction [the compound results in increased cleavage of PARP1 protein] (PMID 17320762)

Compound: Acrolein (MeSH D000171)
